Isoleucine biosynthesis
Saccharomyces cerevisiae pathway, WikiPathways WP250
Classified as: isoleucine biosynthetic pathway; classic metabolic pathway

The pathway of L-isoleucine biosynthesis from L-threonine is a five-step pathway that shares several steps with the pathway of L-valine biosynthesis (see WP2). These entwined pathways are part of the superpathway of branched chain amino acid biosynthesis, that generates not only L-isoleucine and L-valine, but also L-leucine.

Source: BioCyc

How the pathway is wired (the order is not curated; it follows the arrows of the diagram):
1. L-threonine + H₂O is converted to 2-oxobutanoate + (NH₃, H₂O) (catalysed by ILV1)
2. 2-oxobutanoate + pyruvate is converted to 2-Aceto-2-hydroxybutyrate + CO₂ (catalysed by (ILV6, ILV2))
3. 2-Aceto-2-hydroxybutyrate + (NADPH, H⁺) is converted to 2,3-Dihydroxy-3-methylvalerate + NADP (catalysed by ILV5)
4. 2,3-Dihydroxy-3-methylvalerate is converted to 2-keto-3-methylvalerate + H₂O (catalysed by ILV3)
5. 2-keto-3-methylvalerate + L-glutamate is converted to L-isoleucine + 2-oxoglutarate (catalysed by (BAT1, BAT2))

Members (7): ILV3, BAT1, BAT2, ILV6, ILV1, ILV5, ILV2

Compounds: 2-Aceto-2-hydroxybutyrate (PubChem-compound 21), CO₂ (CHEBI:16526), L-glutamate (CAS 56-86-0), NADPH (CAS 53-57-6), 2,3-Dihydroxy-3-methylvalerate (CHEBI:882), 2-keto-3-methylvalerate (CHEBI:28654), L-threonine (CAS 72-19-5), pyruvate (CHEBI:15361), NH₃ (HMDB00051), L-isoleucine (CHEBI:58045), 2-oxoglutarate (CHEBI:16810), H⁺ (HMDB59597), H₂O (HMDB02111), NADP (CHEBI:44409), 2-oxobutanoate (CHEBI:16763)

References:
- L-isoleucine biosynthesis I (from threonine) YeastPathways. URL https://pathway.yeastgenome.org/YEAST/NEW-IMAGE?type=PATHWAY&object=ILEUSYN-PWY-1
- Holmberg S et al. (1988) Regulation of isoleucine-valine biosynthesis in Saccharomyces cerevisiae. Curr Genet. PMID 3289762